# ArsR regulon

Organism: Staphylococcus capitis SK14
Source: RegPrecise 3
Regulator type: Transcription factor
Regulation mode: repressor
Size: 3 genes in 1 operons
Method: comparative genomics reconstruction; positions are relative to the first gene's start codon

Regulated operons:
- arsR-arsB-arsC. Sites: TATATAGATATTTGTCTATATA at -58 (score 6); TATATAGATGATAATCTATAAT at -42 (score 6.8). Genes: arsR (STACA0001_1318): arsenical resistance operon repressor; arsB (STACA0001_1319): arsenical pump membrane protein; arsC (STACA0001_1320): arsenate reductase.

Biological process: Arsenic resistance
Effector: Arsenate; Arsenite
Regulator family: ArsR
Regulator locus tag: STACA0001_1318
Regulog: ArsR - Staphylococcaceae
